Relations of Homo sapiens NCK1-DT in Comparative Toxicogenomics Database, through Pathway Commons

NCK1-DT is affected by S-(1,2-dichlorovinyl)-L-cysteine [PMID 35811015]; lipopolysaccharide [PMID 35811015].